Organism: Mus musculus

Receptors in cell-cell communication lists:
Rxra (Retinoic acid receptor RXR-alpha): listed by MEBOCOST; metabolite nuclear receptor
Rxrb (Retinoic acid receptor RXR-beta): listed by MEBOCOST; metabolite nuclear receptor
Rxrg (Retinoic acid receptor RXR-gamma): listed by MEBOCOST; metabolite nuclear receptor
Vdr (Vitamin D3 receptor): listed by MEBOCOST; metabolite nuclear receptor; PMID 15824121

Ligand: 9-cis-Retinoic acid